Fenofibrate
Mesocricetus auratus, Comparative Toxicogenomics Database, MeSH D011345

Interactions in context:
- Fenofibrate inhibits the reaction [Dietary Fats results in decreased expression of APOA1 protein] (PMID 18166149)
- Fenofibrate inhibits the reaction [Dietary Fats results in increased expression of APOB protein] (PMID 18166149)
